Regulon: thi5 regulon
Species: Schizosaccharomyces pombe
Database: Gene Ontology annotations (PomBase)
Regulator gene: SPBP8B7.30c, DNA-binding transcription factor Thi5

Activated targets (1):
- nmt1 (SPCC1223.02), 4-amino-5-hydroxymethyl-2-methylpyrimidine phosphate synthase Nmt1: target of DNA-binding transcription activator activity, RNA polymerase II-specific, experiment, during or as part of positive regulation of thiamine biosynthetic process, PMID 16874521; target of DNA-binding transcription activator activity, RNA polymerase II-specific, mutant phenotype, PMID 16874521

Targets with no stated sign (21):
- bsu1 (SPAC17A2.01), vitatmin B6 import carrier Bsu1: target of RNA polymerase II cis-regulatory region sequence-specific DNA binding, high-throughput direct assay, PMID 40015273
- thi9 (SPAC9.10), plasma membrane thiamine/proton high affinity transmembrane transporter Thi9: target of RNA polymerase II cis-regulatory region sequence-specific DNA binding, high-throughput direct assay, PMID 40015273
- SPOM_SPATRNAMET.02 (SPATRNAMET.02), tRNA-Met: target of RNA polymerase II cis-regulatory region sequence-specific DNA binding, high-throughput direct assay, PMID 40015273
- any1 (SPBC18H10.20c), arrestin-related substrate adaptor Any1: target of RNA polymerase II cis-regulatory region sequence-specific DNA binding, high-throughput direct assay, PMID 40015273
- SPOM_SPBC530.07C (SPBC530.07c), TENA/THI family protein, domain found in context with a broad range of enzymes: target of RNA polymerase II cis-regulatory region sequence-specific DNA binding, high-throughput direct assay, PMID 40015273
- ntu2 (SPBC530.08), membrane-tethered transcription factor: target of RNA polymerase II cis-regulatory region sequence-specific DNA binding, high-throughput direct assay, PMID 40015273
- dbp2 (SPBP8B7.16c), DEAD-box ATP-dependent RNA helicase DBP2: target of RNA polymerase II cis-regulatory region sequence-specific DNA binding, high-throughput direct assay, PMID 40015273
- thi20 (SPBP8B7.17c), phosphomethylpyrimidine kinase Thi20: target of RNA polymerase II cis-regulatory region sequence-specific DNA binding, high-throughput direct assay, PMID 40015273
- thi201 (SPBP8B7.18c), phosphomethylpyrimidine kinase Thi201: target of RNA polymerase II cis-regulatory region sequence-specific DNA binding, high-throughput direct assay, PMID 40015273
- thi5 (SPBP8B7.30c), DNA-binding transcription factor Thi5: target of RNA polymerase II cis-regulatory region sequence-specific DNA binding, high-throughput direct assay, PMID 40015273
- SPOM_SPBP8B7.31 (SPBP8B7.31), acid phosphatase: target of RNA polymerase II cis-regulatory region sequence-specific DNA binding, high-throughput direct assay, PMID 40015273
- dao1 (SPCC1450.07c), D-amino acid oxidase: target of RNA polymerase II cis-regulatory region sequence-specific DNA binding, high-throughput direct assay, PMID 40015273
- SPOM_SPCC162.02C (SPCC162.02c), AMP-binding dehydrogenase: target of RNA polymerase II cis-regulatory region sequence-specific DNA binding, high-throughput direct assay, PMID 40015273
- SPOM_SPCC162.03 (SPCC162.03), dehydrogenase: target of RNA polymerase II cis-regulatory region sequence-specific DNA binding, high-throughput direct assay, PMID 40015273
- SPOM_SPCC18B5.05C (SPCC18B5.05c), phosphomethylpyrimidine kinase: target of RNA polymerase II cis-regulatory region sequence-specific DNA binding, high-throughput direct assay, PMID 40015273
- dom34 (SPCC18B5.06), translation release factor eRF1 family protein: target of RNA polymerase II cis-regulatory region sequence-specific DNA binding, high-throughput direct assay, PMID 40015273
- rse1 (SPNCRNA.111), ncRNA: target of RNA polymerase II cis-regulatory region sequence-specific DNA binding, high-throughput direct assay, PMID 40015273
- SPOM_SPNCRNA.1629 (SPNCRNA.1629), ncRNA: target of RNA polymerase II cis-regulatory region sequence-specific DNA binding, high-throughput direct assay, PMID 40015273
- SPOM_SPNCRNA.171 (SPNCRNA.171), ncRNA: target of RNA polymerase II cis-regulatory region sequence-specific DNA binding, high-throughput direct assay, PMID 40015273
- SPOM_SPNCRNA.427 (SPNCRNA.427), ncRNA: target of RNA polymerase II cis-regulatory region sequence-specific DNA binding, high-throughput direct assay, PMID 40015273
- SPOM_SPNCRNA.743 (SPNCRNA.743), ncRNA: target of RNA polymerase II cis-regulatory region sequence-specific DNA binding, high-throughput direct assay, PMID 40015273
